MNXR149638: trans-5-O-(4-coumaroyl)-D-shikimate,NADPH:oxygen oxidoreductase (3'-hydorxylating)

Reaction: H(+) + trans-4-coumaroylshikimate + O2 + NADPH = 5-O-[(E)-caffeoyl]-shikimate + NADP(+) + H2O
Mass and charge balanced.
Compounds:
- H(+) (MNXM1; mnx:PROTON), H, charge 1, SMILES [H+]
- trans-4-coumaroylshikimate (MNXM2787; chebi:57768), C16H15O7, charge -1, SMILES O=C(/C=C/C1=CC=C(O)C=C1)O[C@@H]1CC(C(=O)[O-])=C[C@@H](O)[C@H]1O
- O2 (MNXM735438; chebi:15379), O2, charge 0, SMILES O=O
- NADPH (MNXM738702; chebi:57783), C21H26N7O17P3, charge -4, SMILES NC(=O)C1=CN([C@@H]2O[C@H](COP(=O)([O-])OP(=O)([O-])OC[C@H]3O[C@@H](N4C=NC5=C4N=CN=C5N)[C@H](OP(=O)([O-])[O-])[C@@H]3O)[C@@H](O)[C@H]2O)C=CC1
- 5-O-[(E)-caffeoyl]-shikimate (MNXM4499; chebi:91005), C16H15O8, charge -1, SMILES O=C(/C=C/C1=CC=C(O)C(O)=C1)O[C@@H]1CC(C(=O)[O-])=C[C@@H](O)[C@H]1O
- NADP(+) (MNXM5; chebi:58349), C21H25N7O17P3, charge -3, SMILES NC(=O)C1=CC=C[N+]([C@@H]2O[C@H](COP(=O)([O-])OP(=O)([O-])OC[C@H]3O[C@@H](N4C=NC5=C4N=CN=C5N)[C@H](OP(=O)([O-])[O-])[C@@H]3O)[C@@H](O)[C@H]2O)=C1
- H2O (WATER; mnx:WATER), H2O, charge 0, SMILES [H]O[H]
EC numbers: 1.14; 1.14.13.36 (Transferred entry: 1.14.14.96)

The same reaction in each source database:
- SABIO-RK 13083: H+ + NADPH + O2 + 4-Coumaroylshikimate = H2O + NADP+ + 5-O-Caffeoylshikimic acid
- ModelSEED rxn07118 (trans-5-O-(4-coumaroyl)-D-shikimate,NADPH:oxygen oxidoreductase (3'-hydorxylating); R06582): NADPH + O2 + H+ + 4-Coumaroylshikimate = H2O + NADP + 5-O-Caffeoylshikimic acid
- ModelSEED rxn23801 (RXN-2581.c): NADPH + O2 + H+ + 4-Coumaroylshikimate = H2O + NADP + caffeoylshikimate
- ModelSEED rxn23802 (RXN-2581.r): NADPH + O2 + H+ + 4-Coumaroylshikimate = H2O + NADP + caffeoylshikimate
- ModelSEED rxn33553 (trans-5-O-(4-coumaroyl)-D-shikimate,NADPH:oxygen oxidoreductase (3'-hydorxylating); rxn1110_r): NADPH + O2 + H+ + 4-Coumaroylshikimate = H2O + NADP + 5-O-Caffeoylshikimic acid
- ModelSEED rxn33554 (trans-5-O-(4-coumaroyl)-D-shikimate,NADPH:oxygen oxidoreductase (3'-hydorxylating); rxn1110_m): NADPH + O2 + H+ + 4-Coumaroylshikimate = H2O + NADP + 5-O-Caffeoylshikimic acid
